MAP/microtubule affinity-regulating kinase 4 (gene MARK4, UniProt Q96L34, HMDBP01243, locus 19q13.3); also called MAP/microtubule affinity-regulating kinase-like 1

Organism: Homo sapiens
Type: enzyme
EC: 2.7.11.1
General function: Involved in protein serine/threonine kinase activity
Specific function: ATP + a protein = ADP + a phosphoprotein
Domains: UBA (PF00627), Pkinase (PF00069), KA1 (PF02149)

Associated metabolites:
Adenosine triphosphate; ADP

Gene Ontology:
Function: catalytic activity; protein serine/threonine kinase activity; protein kinase activity; nucleoside binding; purine nucleoside binding; binding; adenyl nucleotide binding; adenyl ribonucleotide binding; atp binding; transferase activity; transferase activity, transferring phosphorus-containing groups; kinase activity
Process: metabolic process; phosphate metabolic process; protein amino acid phosphorylation; phosphorylation; cellular metabolic process; phosphorus metabolic process

References:
PMID 14702039, PMID 19369195, PMID 11347906, PMID 17344846, PMID 17192257, PMID 11326310, PMID 18254724